A human signalling or metabolic network element (an asterisk marks a variant)

## Definition
(CD59,CLU,VTN) -| (C5b+C6+C7+C8+C9)

## Steps
1. (CD59,CLU,VTN) inhibits (C5b+C6+C7+C8+C9) (Complement component 5b+C6+C7+(C8A, C8B, C8G)+C9).

## Metabolites
- Complement component 5b (C22545)

## Genes
- CD59; CD59 molecule (CD59 blood group) (GeneID 966)
- CLU; clusterin (GeneID 1191)
- VTN; vitronectin (GeneID 7448)
- C6; complement C6 (GeneID 729)
- C7; complement C7 (GeneID 730)
- C8A; complement C8 alpha chain (GeneID 731)
- C8B; complement C8 beta chain (GeneID 732)
- C8G; complement C8 gamma chain (GeneID 733)
- C9; complement C9 (GeneID 735)

This network is Regulation of complement cascade, MAC inhibition.
KEGG network element N01505, Homo sapiens
Type: Reference

## Network maps
- Complement cascade (nt06513)

## Pathways
- Complement and coagulation cascades (hsa04610)

## References
- Merle NS et al. Complement System Part I - Molecular Mechanisms of Activation and Regulation. Front Immunol 6:262 (2015) doi:10.3389/fimmu.2015.00262
